Organism: Klebsiella pneumoniae subsp. pneumoniae (strain ATCC 700721 / MGH 78578)

Sub-pathway: L-leucine from 3-methyl-2-oxobutanoate
Step 1 of 4: 2-isopropylmalate synthase, gene leuA (KPN78578_00790), UniProt A6T4L9, EC 2.3.3.13
  3-methyl-2-oxobutanoate + acetyl-CoA + H2O = (2S)-2-isopropylmalate + CoA + H(+) [RHEA:21524]
  Cofactors: Mn(2+)
  Location: Cytoplasm
  Evidence for the pathway: by sequence model
Step 2 of 4: 3-isopropylmalate dehydratase large subunit, gene leuC (KPN78578_00770), UniProt A6T4L7, EC 4.2.1.33
  (2R,3S)-3-isopropylmalate = (2S)-2-isopropylmalate [RHEA:32287]
  Cofactors: [4Fe-4S] cluster
  Function: Catalyzes the isomerization between 2-isopropylmalate and 3-isopropylmalate, via the formation of 2-isopropylmaleate.
  Evidence for the pathway: by sequence model
Step 2 of 4: 3-isopropylmalate dehydratase small subunit, gene leuD (KPN78578_00760), UniProt A6T4L6, EC 4.2.1.33
  (2R,3S)-3-isopropylmalate = (2S)-2-isopropylmalate [RHEA:32287]
  Function: Catalyzes the isomerization between 2-isopropylmalate and 3-isopropylmalate, via the formation of 2-isopropylmaleate.
  Evidence for the pathway: by sequence model

Pathway: L-leucine biosynthesis (amino-acid biosynthesis) in Klebsiella pneumoniae subsp. pneumoniae (strain ATCC 700721 / MGH 78578).
